KCNC1 homotetramer
Homo sapiens, CORUM

KCNC1 encodes KV3.1, a subunit of the KV3 voltage-gated potassium ion channels, which are major determinants of high- frequency neuronal firing (PMID: 25401298). The cryo-electron microscopy structures of the human Kv3.1a channel revealed a unique arrangement of the cytoplasmic tetramerization domain T1 which facilitates interactions with C-terminal axonal targeting motif and key components of the gating machinery. KCNC1 can form homodimers and homotetramers (PMID: 35840580)

Synonyms: KV3.1 homotetramer
Functions: voltage-gated potassium channel activity; potassium ion transport; voltage-gated potassium channel complex; potassium ion transmembrane transport
Drugs: Fampridine inhibits activity of KCNC1 homotetramer in human neuroblastoma cells. (PMID:14698966) Guanidine blocks KCNC1 homotetramer activity. (PMID: 21926190).
Purification: electron microscopy
Reference: PMID 35840580

Subunits (1):
- KCNC1 (potassium voltage-gated channel subfamily C member 1): Voltage-gated potassium channel KCNC1; 4 copies
